Organism: Legionella pneumophila subsp. pneumophila (strain Philadelphia 1 / ATCC 33152 / DSM 7513)

Sub-pathway: isocitrate from oxaloacetate
Step 2 of 2: Aconitate hydratase A, gene acn (lpg1690), UniProt P37032, EC 4.2.1.3, 4.2.1.99
  citrate = D-threo-isocitrate [RHEA:10336]
  (2S,3R)-3-hydroxybutane-1,2,3-tricarboxylate = 2-methyl-cis-aconitate + H2O [RHEA:17941]
  Cofactors: [4Fe-4S] cluster
  Evidence for the pathway: curator inference

Pathway: tricarboxylic acid cycle (carbohydrate metabolism) in Legionella pneumophila subsp. pneumophila (strain Philadelphia 1 / ATCC 33152 / DSM 7513).
